Curated chemical-gene interactions, Comparative Toxicogenomics Database (part 14 of 21)
Organism: Homo sapiens

- [[sodium arsenite results in increased abundance of Arsenic] co-treated with [manganese chloride results in increased abundance of the compound]] results in decreased expression of PPM1H mRNA (PMID 39836092)
- [[sodium arsenite results in increased abundance of Arsenic] co-treated with [manganese chloride results in increased abundance of the compound]] results in decreased expression of PPM1L mRNA (PMID 39836092)
- [[sodium arsenite results in increased abundance of Arsenic] co-treated with [manganese chloride results in increased abundance of the compound]] results in increased expression of PPME1 mRNA (PMID 39836092)
- [[sodium arsenite results in increased abundance of Arsenic] co-treated with [manganese chloride results in increased abundance of the compound]] results in increased expression of PPP1R10 mRNA (PMID 39836092)
- [[sodium arsenite results in increased abundance of Arsenic] co-treated with [manganese chloride results in increased abundance of the compound]] results in increased expression of PPP1R11 mRNA (PMID 39836092)
- [[sodium arsenite results in increased abundance of Arsenic] co-treated with [manganese chloride results in increased abundance of the compound]] results in decreased expression of PPP1R16A mRNA (PMID 39836092)
- [manganese chloride results in increased abundance of the compound] which results in increased expression of PPP1R18 mRNA (PMID 39836092)
- [[sodium arsenite results in increased abundance of Arsenic] co-treated with [manganese chloride results in increased abundance of the compound]] results in increased expression of PPP1R18 mRNA (PMID 39836092)
- [[sodium arsenite results in increased abundance of Arsenic] co-treated with [manganese chloride results in increased abundance of the compound]] results in increased expression of PPP1R2 mRNA (PMID 39836092)
- [[sodium arsenite results in increased abundance of Arsenic] co-treated with [manganese chloride results in increased abundance of the compound]] results in decreased expression of PPP1R37 mRNA (PMID 39836092)
- [[sodium arsenite results in increased abundance of Arsenic] co-treated with [manganese chloride results in increased abundance of the compound]] results in decreased expression of PPP1R3C mRNA (PMID 39836092)
- [manganese chloride results in increased abundance of the compound] which results in increased expression of PPP1R8 mRNA (PMID 39836092)
- [[sodium arsenite results in increased abundance of Arsenic] co-treated with [manganese chloride results in increased abundance of the compound]] results in increased expression of PPP1R8 mRNA (PMID 39836092)
- [manganese chloride results in increased abundance of the compound] which results in increased expression of PPP2CB mRNA (PMID 39836092)
- [[sodium arsenite results in increased abundance of Arsenic] co-treated with [manganese chloride results in increased abundance of the compound]] results in increased expression of PPP2CB mRNA (PMID 39836092)
- [[sodium arsenite results in increased abundance of Arsenic] co-treated with [manganese chloride results in increased abundance of the compound]] results in decreased expression of PPP2R2B mRNA (PMID 39836092)
- [[sodium arsenite results in increased abundance of Arsenic] co-treated with [manganese chloride results in increased abundance of the compound]] results in increased expression of PPP2R3A mRNA (PMID 39836092)
- [[sodium arsenite results in increased abundance of Arsenic] co-treated with [manganese chloride results in increased abundance of the compound]] results in decreased expression of PPP3CB mRNA (PMID 39836092)
- [manganese chloride results in increased abundance of the compound] which results in decreased expression of PPP6R2 mRNA (PMID 39836092)
- [[sodium arsenite results in increased abundance of Arsenic] co-treated with [manganese chloride results in increased abundance of the compound]] results in decreased expression of PPP6R3 mRNA (PMID 39836092)
- [[sodium arsenite results in increased abundance of Arsenic] co-treated with [manganese chloride results in increased abundance of the compound]] results in increased expression of PPTC7 mRNA (PMID 39836092)
- [[sodium arsenite results in increased abundance of Arsenic] co-treated with [manganese chloride results in increased abundance of the compound]] results in increased expression of PRDM10 mRNA (PMID 39836092)
- [[sodium arsenite results in increased abundance of Arsenic] co-treated with [manganese chloride results in increased abundance of the compound]] results in increased expression of PRDX1 mRNA (PMID 39836092)
- [manganese chloride results in increased abundance of the compound] which results in increased expression of PRDX3 mRNA (PMID 39836092)
- [[sodium arsenite results in increased abundance of Arsenic] co-treated with [manganese chloride results in increased abundance of the compound]] results in increased expression of PRDX6 mRNA (PMID 39836092)
- [[sodium arsenite results in increased abundance of Arsenic] co-treated with [manganese chloride results in increased abundance of the compound]] results in decreased expression of PRICKLE2 mRNA (PMID 39836092)
- [manganese chloride results in increased abundance of the compound] which results in increased expression of PRIM2 mRNA (PMID 39836092)
- SNCA protein inhibits the reaction [the compound results in increased cleavage of and results in increased activity of PRKCD protein] (PMID 25416158)
- [manganese chloride results in increased abundance of the compound] which results in decreased expression of PRKDC mRNA (PMID 39836092)
- [[sodium arsenite results in increased abundance of Arsenic] co-treated with [manganese chloride results in increased abundance of the compound]] results in decreased expression of PRKDC mRNA (PMID 39836092)
- PRKN gene mutant form affects the susceptibility to the compound (PMID 22841634)
- PRKN protein results in decreased transport of the compound (PMID 20089134)
- the compound inhibits the reaction [PRL protein binds to PRLR protein] (PMID 6197504)
- [[sodium arsenite results in increased abundance of Arsenic] co-treated with [manganese chloride results in increased abundance of the compound]] results in increased expression of PRMT3 mRNA (PMID 39836092)
- [[sodium arsenite results in increased abundance of Arsenic] co-treated with [manganese chloride results in increased abundance of the compound]] results in increased expression of PRNP mRNA (PMID 39836092)
- [[sodium arsenite results in increased abundance of Arsenic] co-treated with [manganese chloride results in increased abundance of the compound]] results in increased expression of PROCR mRNA (PMID 39836092)
- [[sodium arsenite results in increased abundance of Arsenic] co-treated with [manganese chloride results in increased abundance of the compound]] results in increased expression of PROSER1 mRNA (PMID 39836092)
- [manganese chloride results in increased abundance of the compound] which results in decreased expression of PROSER2 mRNA (PMID 39836092)
- [[sodium arsenite results in increased abundance of Arsenic] co-treated with [manganese chloride results in increased abundance of the compound]] results in decreased expression of PRPF19 mRNA (PMID 39836092)
- [manganese chloride results in increased abundance of the compound] which results in increased expression of PRPF38B mRNA (PMID 39836092)
- [manganese chloride results in increased abundance of the compound] which results in increased expression of PRPF39 mRNA (PMID 39836092)
- [[sodium arsenite results in increased abundance of Arsenic] co-treated with [manganese chloride results in increased abundance of the compound]] results in increased expression of PRPF39 mRNA (PMID 39836092)
- [manganese chloride results in increased abundance of the compound] which results in decreased expression of PRPF8 mRNA (PMID 39836092)
- [[sodium arsenite results in increased abundance of Arsenic] co-treated with [manganese chloride results in increased abundance of the compound]] results in decreased expression of PRPF8 mRNA (PMID 39836092)
- [manganese chloride results in increased abundance of the compound] which results in decreased expression of PRR15 mRNA (PMID 39836092)
- [manganese chloride results in increased abundance of the compound] which results in increased expression of PRR16 mRNA (PMID 39836092)
- [[sodium arsenite results in increased abundance of Arsenic] co-treated with [manganese chloride results in increased abundance of the compound]] results in increased expression of PRR16 mRNA (PMID 39836092)
- [manganese chloride results in increased abundance of the compound] which results in increased expression of PRR3 mRNA (PMID 39836092)
- [[sodium arsenite results in increased abundance of Arsenic] co-treated with [manganese chloride results in increased abundance of the compound]] results in increased expression of PRR3 mRNA (PMID 39836092)
- [manganese chloride results in increased abundance of the compound] which results in increased expression of PRRG1 mRNA (PMID 39836092)
- [[sodium arsenite results in increased abundance of Arsenic] co-treated with [manganese chloride results in increased abundance of the compound]] results in decreased expression of PRSS12 mRNA (PMID 39836092)
- [manganese chloride results in increased abundance of the compound] which results in increased expression of PRSS23 mRNA (PMID 39836092)
- [[sodium arsenite results in increased abundance of Arsenic] co-treated with [manganese chloride results in increased abundance of the compound]] results in decreased expression of PSAP mRNA (PMID 39836092)
- [manganese chloride results in increased abundance of the compound] which results in increased expression of PSAT1 mRNA (PMID 39836092)
- [[sodium arsenite results in increased abundance of Arsenic] co-treated with [manganese chloride results in increased abundance of the compound]] results in increased expression of PSAT1 mRNA (PMID 39836092)
- [[sodium arsenite results in increased abundance of Arsenic] co-treated with [manganese chloride results in increased abundance of the compound]] results in decreased expression of PSG4 mRNA (PMID 39836092)
- [[sodium arsenite results in increased abundance of Arsenic] co-treated with [manganese chloride results in increased abundance of the compound]] results in increased expression of PSMA2 mRNA (PMID 39836092)
- [[sodium arsenite results in increased abundance of Arsenic] co-treated with [manganese chloride results in increased abundance of the compound]] results in increased expression of PSMA6 mRNA (PMID 39836092)
- [[sodium arsenite results in increased abundance of Arsenic] co-treated with [manganese chloride results in increased abundance of the compound]] results in increased expression of PSMB1 mRNA (PMID 39836092)
- [[sodium arsenite results in increased abundance of Arsenic] co-treated with [manganese chloride results in increased abundance of the compound]] results in increased expression of PSMB2 mRNA (PMID 39836092)
- [[sodium arsenite results in increased abundance of Arsenic] co-treated with [manganese chloride results in increased abundance of the compound]] results in increased expression of PSMB4 mRNA (PMID 39836092)
- [[sodium arsenite results in increased abundance of Arsenic] co-treated with [manganese chloride results in increased abundance of the compound]] results in increased expression of PSMB5 mRNA (PMID 39836092)
- [[sodium arsenite results in increased abundance of Arsenic] co-treated with [manganese chloride results in increased abundance of the compound]] results in increased expression of PSMC1 mRNA (PMID 39836092)
- [manganese chloride results in increased abundance of the compound] which results in decreased expression of PSMC3 mRNA (PMID 39836092)
- [[sodium arsenite results in increased abundance of Arsenic] co-treated with [manganese chloride results in increased abundance of the compound]] results in increased expression of PSMC4 mRNA (PMID 39836092)
- [[sodium arsenite results in increased abundance of Arsenic] co-treated with [manganese chloride results in increased abundance of the compound]] results in increased expression of PSMC6 mRNA (PMID 39836092)
- [[sodium arsenite results in increased abundance of Arsenic] co-treated with [manganese chloride results in increased abundance of the compound]] results in increased expression of PSMD11 mRNA (PMID 39836092)
- [manganese chloride results in increased abundance of the compound] which results in increased expression of PSMD12 mRNA (PMID 39836092)
- [[sodium arsenite results in increased abundance of Arsenic] co-treated with [manganese chloride results in increased abundance of the compound]] results in increased expression of PSMD12 mRNA (PMID 39836092)
- [[sodium arsenite results in increased abundance of Arsenic] co-treated with [manganese chloride results in increased abundance of the compound]] results in increased expression of PSMD14 mRNA (PMID 39836092)
- [[sodium arsenite results in increased abundance of Arsenic] co-treated with [manganese chloride results in increased abundance of the compound]] results in increased expression of PSMF1 mRNA (PMID 39836092)
- [manganese chloride results in increased abundance of the compound] which results in decreased expression of PSMG3 mRNA (PMID 39836092)
- [manganese chloride results in increased abundance of the compound] which results in increased expression of PSTPIP2 mRNA (PMID 39836092)
- [[sodium arsenite results in increased abundance of Arsenic] co-treated with [manganese chloride results in increased abundance of the compound]] results in increased expression of PSTPIP2 mRNA (PMID 39836092)
- [manganese chloride results in increased abundance of the compound] which results in increased expression of PTAR1 mRNA (PMID 39836092)
- [[sodium arsenite results in increased abundance of Arsenic] co-treated with [manganese chloride results in increased abundance of the compound]] results in increased expression of PTAR1 mRNA (PMID 39836092)
- [manganese chloride results in increased abundance of the compound] which results in decreased expression of PTBP2 mRNA (PMID 39836092)
- [[sodium arsenite results in increased abundance of Arsenic] co-treated with [manganese chloride results in increased abundance of the compound]] results in increased expression of PTCD2 mRNA (PMID 39836092)
- [manganese chloride results in increased abundance of the compound] which results in increased expression of PTGER1 mRNA (PMID 39836092)
- [[sodium arsenite results in increased abundance of Arsenic] co-treated with [manganese chloride results in increased abundance of the compound]] results in increased expression of PTGER1 mRNA (PMID 39836092)
- [[sodium arsenite results in increased abundance of Arsenic] co-treated with [manganese chloride results in increased abundance of the compound]] results in decreased expression of PTGER4 mRNA (PMID 39836092)
- [manganese chloride results in increased abundance of the compound] which results in increased expression of PTGES3 mRNA (PMID 39836092)
- [[sodium arsenite results in increased abundance of Arsenic] co-treated with [manganese chloride results in increased abundance of the compound]] results in increased expression of PTGES3 mRNA (PMID 39836092)
- [[sodium arsenite results in increased abundance of Arsenic] co-treated with [manganese chloride results in increased abundance of the compound]] results in decreased expression of PTGFR mRNA (PMID 39836092)
- [[sodium arsenite results in increased abundance of Arsenic] co-treated with [manganese chloride results in increased abundance of the compound]] results in decreased expression of PTGIS mRNA (PMID 39836092)
- [[sodium arsenite results in increased abundance of Arsenic] co-treated with [manganese chloride results in increased abundance of the compound]] results in decreased expression of PTGR1 mRNA (PMID 39836092)
- [[sodium arsenite results in increased abundance of Arsenic] co-treated with [manganese chloride results in increased abundance of the compound]] results in increased expression of PTGR2 mRNA (PMID 39836092)
- [[sodium arsenite results in increased abundance of Arsenic] co-treated with [manganese chloride results in increased abundance of the compound]] results in decreased expression of PTPDC1 mRNA (PMID 39836092)
- [[sodium arsenite results in increased abundance of Arsenic] co-treated with [manganese chloride results in increased abundance of the compound]] results in decreased expression of PTPN13 mRNA (PMID 39836092)
- [manganese chloride results in increased abundance of the compound] which results in decreased expression of PTPN14 mRNA (PMID 39836092)
- [[sodium arsenite results in increased abundance of Arsenic] co-treated with [manganese chloride results in increased abundance of the compound]] results in decreased expression of PTPRF mRNA (PMID 39836092)
- [[sodium arsenite results in increased abundance of Arsenic] co-treated with [manganese chloride results in increased abundance of the compound]] results in decreased expression of PTPRK mRNA (PMID 39836092)
- [[sodium arsenite results in increased abundance of Arsenic] co-treated with [manganese chloride results in increased abundance of the compound]] results in increased expression of PTPRN mRNA (PMID 39836092)
- [manganese chloride results in increased abundance of the compound] which results in decreased expression of PTPRS mRNA (PMID 39836092)
- [[sodium arsenite results in increased abundance of Arsenic] co-treated with [manganese chloride results in increased abundance of the compound]] results in decreased expression of PTPRS mRNA (PMID 39836092)
- [[sodium arsenite results in increased abundance of Arsenic] co-treated with [manganese chloride results in increased abundance of the compound]] results in increased expression of PTX3 mRNA (PMID 39836092)
- [[sodium arsenite results in increased abundance of Arsenic] co-treated with [manganese chloride results in increased abundance of the compound]] results in increased expression of PUS1 mRNA (PMID 39836092)
- [[sodium arsenite results in increased abundance of Arsenic] co-treated with [manganese chloride results in increased abundance of the compound]] results in increased expression of PUS3 mRNA (PMID 39836092)
- [[sodium arsenite results in increased abundance of Arsenic] co-treated with [manganese chloride results in increased abundance of the compound]] results in increased expression of PWP2 mRNA (PMID 39836092)
- [[sodium arsenite results in increased abundance of Arsenic] co-treated with [manganese chloride results in increased abundance of the compound]] results in increased expression of PXK mRNA (PMID 39836092)
- [[sodium arsenite results in increased abundance of Arsenic] co-treated with [manganese chloride results in increased abundance of the compound]] results in decreased expression of PXMP2 mRNA (PMID 39836092)
- [manganese chloride results in increased abundance of the compound] which results in decreased expression of PYCR3 mRNA (PMID 39836092)
- [[sodium arsenite results in increased abundance of Arsenic] co-treated with [manganese chloride results in increased abundance of the compound]] results in decreased expression of PYCR3 mRNA (PMID 39836092)
- [[sodium arsenite results in increased abundance of Arsenic] co-treated with [manganese chloride results in increased abundance of the compound]] results in decreased expression of PYGB mRNA (PMID 39836092)
- [[sodium arsenite results in increased abundance of Arsenic] co-treated with [manganese chloride results in increased abundance of the compound]] results in increased expression of PYROXD1 mRNA (PMID 39836092)
- [[sodium arsenite results in increased abundance of Arsenic] co-treated with [manganese chloride results in increased abundance of the compound]] results in increased expression of QSOX1 mRNA (PMID 39836092)
- [manganese chloride results in increased abundance of the compound] which results in increased expression of QSOX2 mRNA (PMID 39836092)
- [[sodium arsenite results in increased abundance of Arsenic] co-treated with [manganese chloride results in increased abundance of the compound]] results in increased expression of QSOX2 mRNA (PMID 39836092)
- [[sodium arsenite results in increased abundance of Arsenic] co-treated with [manganese chloride results in increased abundance of the compound]] results in decreased expression of QTMAN mRNA (PMID 39836092)
- [[sodium arsenite results in increased abundance of Arsenic] co-treated with [manganese chloride results in increased abundance of the compound]] results in increased expression of RAB21 mRNA (PMID 39836092)
- [[sodium arsenite results in increased abundance of Arsenic] co-treated with [manganese chloride results in increased abundance of the compound]] results in decreased expression of RAB23 mRNA (PMID 39836092)
- [[sodium arsenite results in increased abundance of Arsenic] co-treated with [manganese chloride results in increased abundance of the compound]] results in decreased expression of RAB30 mRNA (PMID 39836092)
- [[sodium arsenite results in increased abundance of Arsenic] co-treated with [manganese chloride results in increased abundance of the compound]] results in decreased expression of RAB31 mRNA (PMID 39836092)
- [manganese chloride results in increased abundance of the compound] which results in increased expression of RAB36 mRNA (PMID 39836092)
- [manganese chloride results in increased abundance of the compound] which results in increased expression of RAB39A mRNA (PMID 39836092)
- [[sodium arsenite results in increased abundance of Arsenic] co-treated with [manganese chloride results in increased abundance of the compound]] results in increased expression of RAB39A mRNA (PMID 39836092)
- [[sodium arsenite results in increased abundance of Arsenic] co-treated with [manganese chloride results in increased abundance of the compound]] results in increased expression of RAB3IL1 mRNA (PMID 39836092)
- [[sodium arsenite results in increased abundance of Arsenic] co-treated with [manganese chloride results in increased abundance of the compound]] results in decreased expression of RAB3IP mRNA (PMID 39836092)
- [[sodium arsenite results in increased abundance of Arsenic] co-treated with [manganese chloride results in increased abundance of the compound]] results in increased expression of RAB43 mRNA (PMID 39836092)
- [manganese chloride results in increased abundance of the compound] which results in decreased expression of RAB6B mRNA (PMID 39836092)
- [[sodium arsenite results in increased abundance of Arsenic] co-treated with [manganese chloride results in increased abundance of the compound]] results in decreased expression of RAB6B mRNA (PMID 39836092)
- [[sodium arsenite results in increased abundance of Arsenic] co-treated with [manganese chloride results in increased abundance of the compound]] results in increased expression of RABGEF1 mRNA (PMID 39836092)
- [manganese chloride results in increased abundance of the compound] which results in decreased expression of RABGGTB mRNA (PMID 39836092)
- [[sodium arsenite results in increased abundance of Arsenic] co-treated with [manganese chloride results in increased abundance of the compound]] results in decreased expression of RABL2A mRNA (PMID 39836092)
- [[sodium arsenite results in increased abundance of Arsenic] co-treated with [manganese chloride results in increased abundance of the compound]] results in decreased expression of RABL2B mRNA (PMID 39836092)
- [[sodium arsenite results in increased abundance of Arsenic] co-treated with [manganese chloride results in increased abundance of the compound]] results in increased expression of RAC3 mRNA (PMID 39836092)
- [[sodium arsenite results in increased abundance of Arsenic] co-treated with [manganese chloride results in increased abundance of the compound]] results in decreased expression of RACGAP1 mRNA (PMID 39836092)
- [[sodium arsenite results in increased abundance of Arsenic] co-treated with [manganese chloride results in increased abundance of the compound]] results in decreased expression of RAD17 mRNA (PMID 39836092)
- [manganese chloride results in increased abundance of the compound] which results in increased expression of RAD52 mRNA (PMID 39836092)
- [manganese chloride results in increased abundance of the compound] which results in decreased expression of RAI14 mRNA (PMID 39836092)
- [[sodium arsenite results in increased abundance of Arsenic] co-treated with [manganese chloride results in increased abundance of the compound]] results in decreased expression of RAI14 mRNA (PMID 39836092)
- [manganese chloride results in increased abundance of the compound] which results in increased expression of RALA mRNA (PMID 39836092)
- [[sodium arsenite results in increased abundance of Arsenic] co-treated with [manganese chloride results in increased abundance of the compound]] results in decreased expression of RALGPS1 mRNA (PMID 39836092)
- [[sodium arsenite results in increased abundance of Arsenic] co-treated with [manganese chloride results in increased abundance of the compound]] results in increased expression of RAMAC mRNA (PMID 39836092)
- [manganese chloride results in increased abundance of the compound] which results in increased expression of RANBP1 mRNA (PMID 39836092)
- [manganese chloride results in increased abundance of the compound] which results in increased expression of RANBP2 mRNA (PMID 39836092)
- [[sodium arsenite results in increased abundance of Arsenic] co-treated with [manganese chloride results in increased abundance of the compound]] results in decreased expression of RANBP9 mRNA (PMID 39836092)
- [[sodium arsenite results in increased abundance of Arsenic] co-treated with [manganese chloride results in increased abundance of the compound]] results in increased expression of RAP1GAP2 mRNA (PMID 39836092)
- [manganese chloride results in increased abundance of the compound] which results in decreased expression of RAP1GDS1 mRNA (PMID 39836092)
- [[sodium arsenite results in increased abundance of Arsenic] co-treated with [manganese chloride results in increased abundance of the compound]] results in decreased expression of RAPGEF2 mRNA (PMID 39836092)
- [[sodium arsenite results in increased abundance of Arsenic] co-treated with [manganese chloride results in increased abundance of the compound]] results in decreased expression of RAPGEFL1 mRNA (PMID 39836092)
- [manganese chloride results in increased abundance of the compound] which results in decreased expression of RAPH1 mRNA (PMID 39836092)
- [[sodium arsenite results in increased abundance of Arsenic] co-treated with [manganese chloride results in increased abundance of the compound]] results in increased expression of RARS1 mRNA (PMID 39836092)
- [manganese chloride results in increased abundance of the compound] which results in decreased expression of RASAL2 mRNA (PMID 39836092)
- [[sodium arsenite results in increased abundance of Arsenic] co-treated with [manganese chloride results in increased abundance of the compound]] results in decreased expression of RASGRF1 mRNA (PMID 39836092)
- [manganese chloride results in increased abundance of the compound] which results in increased expression of RASSF5 mRNA (PMID 39836092)
- [[sodium arsenite results in increased abundance of Arsenic] co-treated with [manganese chloride results in increased abundance of the compound]] results in increased expression of RASSF5 mRNA (PMID 39836092)
- [[sodium arsenite results in increased abundance of Arsenic] co-treated with [manganese chloride results in increased abundance of the compound]] results in decreased expression of RASSF8 mRNA (PMID 39836092)
- [manganese chloride results in increased abundance of the compound] which results in decreased expression of RAVER2 mRNA (PMID 39836092)
- [[sodium arsenite results in increased abundance of Arsenic] co-treated with [manganese chloride results in increased abundance of the compound]] results in decreased expression of RAVER2 mRNA (PMID 39836092)
- [[sodium arsenite results in increased abundance of Arsenic] co-treated with [manganese chloride results in increased abundance of the compound]] results in increased expression of RBBP9 mRNA (PMID 39836092)
- [[sodium arsenite results in increased abundance of Arsenic] co-treated with [manganese chloride results in increased abundance of the compound]] results in decreased expression of RBFOX2 mRNA (PMID 39836092)
- [[sodium arsenite results in increased abundance of Arsenic] co-treated with [manganese chloride results in increased abundance of the compound]] results in decreased expression of RBL2 mRNA (PMID 39836092)
- [[sodium arsenite results in increased abundance of Arsenic] co-treated with [manganese chloride results in increased abundance of the compound]] results in decreased expression of RBM12B mRNA (PMID 39836092)
- [manganese chloride results in increased abundance of the compound] which results in increased expression of RBM18 mRNA (PMID 39836092)
- [[sodium arsenite results in increased abundance of Arsenic] co-treated with [manganese chloride results in increased abundance of the compound]] results in increased expression of RBM18 mRNA (PMID 39836092)
- [manganese chloride results in increased abundance of the compound] which results in increased expression of RBM24 mRNA (PMID 39836092)
- [[sodium arsenite results in increased abundance of Arsenic] co-treated with [manganese chloride results in increased abundance of the compound]] results in increased expression of RBM24 mRNA (PMID 39836092)
- [manganese chloride results in increased abundance of the compound] which results in increased expression of RBP4 mRNA (PMID 39836092)
- [[sodium arsenite results in increased abundance of Arsenic] co-treated with [manganese chloride results in increased abundance of the compound]] results in increased expression of RBP4 mRNA (PMID 39836092)

Compound: Manganese (MeSH D008345)
